RHEA:69348: alliin lyase

Enzyme classification: EC 4.4.1.4, alliin lyase
Equation: S-1-propenyl-L-cysteine sulfoxide = (E)-prop-1-en-1-SO-peroxol + 2-aminoprop-2-enoate
Left side:
- S-1-propenyl-L-cysteine sulfoxide [S-1-propenyl-L-cysteine sulfoxide zwitterion]: CHEBI:183319; formula C6H11NO3S, charge 0; SMILES C/C=C/S(=O)C[C@H]([NH3+])C(=O)[O-]
Right side:
- (E)-prop-1-en-1-SO-peroxol: CHEBI:183057; formula C3H6OS, charge 0; SMILES C/C=C/SO
- 2-aminoprop-2-enoate [2-ammonioprop-2-enoate]: CHEBI:76565; formula C3H5NO2, charge 0; SMILES C=C([NH3+])C(=O)[O-]
Reaction SMILES (left to right): C/C=C/S(=O)C[C@H]([NH3+])C(=O)[O-]>>C/C=C/SO.C=C([NH3+])C(=O)[O-]
Status: approved, chemically balanced.
Gene Ontology function: GO:0047654 alliin lyase activity
Cross-references: MetaCyc RXN-8909
Specific form of: an S-alkyl-L-cysteine S-oxide = an S-alkyl sulfenate + 2-aminoprop-2-enoate (RHEA:20141)

Literature: PMID:12384686
